Regulon: LldR regulon
Species: Chromobacterium violaceum ATCC 12472
Database: RegPrecise 3
Biological process: Lactate utilization
Effector: L-lactate
Regulator family: GntR/Others
Regulator locus tag: CV3037
Regulog: LldR - Various betaproteobacteria
Regulator type: Transcription factor
Regulation mode: repressor
Size: 6 genes in 2 operons
Method: comparative genomics reconstruction; positions are relative to the first gene's start codon

Regulated operons:
Operon lldE-lldG-lldF-dld-lldP
  Site: AATTGGTCTTACCAATT at -30 (score 6.3)
  lldE (CV3030): L-lactate dehydrogenase, Fe-S oxidoreductase subunit LldE
  lldG (CV3029): L-lactate dehydrogenase, subunit LldG
  lldF (CV3028): L-lactate dehydrogenase, Iron-sulfur cluster-binding subunit LldF
  dld (CV3027): D-lactate dehydrogenase
  lldP (CV3026): L-lactate permease
Operon lldR
  Site: ATCCGGTCAGACCAATT at -27 (score 4.4)
  lldR (CV3037): Lactate-responsive regulator LldR, GntR family
